Galactosyl-fucosyl-galactosyl-R (cpd27139) in ModelSEED biochemistry

formula C18H31O15R, charge 0; SMILES *O[C@@H]1O[C@H](CO)[C@H](O)[C@H](O[C@H]2O[C@H](CO)[C@H](O)[C@H](O)[C@H]2O)[C@H]1O[C@H]1O[C@@H](C)[C@@H](O)[C@H](O)[C@@H]1O

Synonyms: B-antigen; a B antigen; a B histo-blood group antigen; a histo-blood group substance B; an alpha-D-galactosyl-(1->3)-[alpha-L-fucosyl-(1->2)]-beta-D-galactosyl-R

MetaCyc B-antigen, Galactosyl-fucosyl-galactosyl-R

Formed in:
- UDP-galactose + GLYCOPROTEIN-ETCETERA-GALACTOSE <=> UDP + H+ + Galactosyl-fucosyl-galactosyl-R (rxn17593, EC 2.4.1.37)
- alpha-L-Fucosyl-(1->2)-D-galactosyl-R + UDP-D-galactopyranose <=> UDP + H+ + Galactosyl-fucosyl-galactosyl-R (rxn42207, EC 2.4.1.37)
Consumed in:
- H2O + Galactosyl-fucosyl-galactosyl-R <=> Alcohols + alpha-D-galactosyl-(1->3)-[alpha-L-fucosyl(1->2)]-D-galactose (rxn42204, EC 3.2.1.102)
- H2O + Galactosyl-fucosyl-galactosyl-R <=> Galactose + alpha-L-Fucosyl-(1->2)-D-galactosyl-R (rxn60366)